Pathway figure: Integrative conceptual framework illustrating the role of exosomal miRNAs in periodontitis and their clinical potential
Paper: Exosomal microRNAs
in Periodontitis: From Molecular
Footprints to Clinical Frontiers. Maaz Anwer Memon, et al. ACS Pharmacol Transl Sci. 2026 May 13;9(6). PMC13270370, F4
Candidate Homo sapiens genes, from OCR of the figure and alias matching: TLR1, TLR2, TLR3, TLR4, TLR5, TLR6, TLR7, TLR8, TLR9, TLR10, NFKB1, GUCY2F, GCFC2, MIR223, MIR155

Caption: Integrative conceptual framework illustrating the role of exosomal miRNAs in periodontitis and their clinical potential. This schematic illustrates the progression from periodontal inflammation and microbial dysbiosis to the transcription of miRNAs and the biogenesis of exosomes by immune cells. These exosomes selectively incorporate specific miRNAs (miR-146a, miR-155, miR-223), which are transported into the oral microenvironment via saliva and gingival crevicular fluid (GCF). These dysregulated exosomal miRNAs modulate host–microbe interactions by influencing immune signaling pathways such as Toll-like receptor (TLR) and nuclear factor kappa-light-chain-enhancer of activated B cells (NF-κB), contributing to cytokine production, immune imbalance, and tissue degradation. Clinically, their presence in biofluids offers diagnostic value as noninvasive biomarkers, while their targeted modulation opens avenues for therapeutic intervention. The framework also incorporates systems-level methodologies, including bioinformatics, network analysis, and multiomics platforms to enhance translational potential and predict clinical outcomes. Created with BioRender.com
